Reaction: nitrite + NADP(+) + 1,4-benzoquinone + H2O = H(+) + 4-nitrophenol + O2 + NADPH
Mass and charge balanced.

The same reaction in each source database:
- KEGG: p-Benzoquinone + Nitrite + NADP+ + H2O <=> 4-Nitrophenol + Oxygen + NADPH + H+
- Rhea: 4-nitrophenol + NADPH + O2 + H(+) = 1,4-benzoquinone + nitrite + NADP(+) + H2O
- SABIO-RK: H2O + NADP+ + Nitrite + 1,4-Benzoquinone = H+ + NADPH + O2 + p-Nitrophenol
- ModelSEED: NADPH + O2 + H+ + PNP = H2O + NADP + Nitrite + Chinone

Names: 4-nitrophenol,NADPH:oxygen 4-oxidoreductase (4-hydroxylating, nitrite-forming); R05258; 4-nitrophenol 4-monooxygenase
EC numbers: 1.14.13.-; 1.14.13.167 (4-nitrophenol 4-monooxygenase)
Source identifiers: KEGG R05258, Rhea 34327, SABIO-RK 4867, ModelSEED rxn03571
MetaNetX MNXR109431
